RHEA:42212: phosphatidylserine sn-1 acylhydrolase

Enzyme classification: EC 3.1.1.111, phosphatidylserine sn-1 acylhydrolase
Equation: a 1,2-diacyl-sn-glycero-3-phospho-L-serine + H2O = a 2-acyl-sn-glycero-3-phospho-L-serine + a fatty acid + H(+)
Left side:
- a 1,2-diacyl-sn-glycero-3-phospho-L-serine [3-sn-phosphatidyl-L-serine(1−)]: CHEBI:57262; formula C8H11NO10PR2, charge -1; SMILES *C(=O)OC[C@H](COP(=O)([O-])OC[C@H]([NH3+])C(=O)[O-])OC(*)=O
- H2O [water]: CHEBI:15377; formula H2O, charge 0; SMILES O
Right side:
- a 2-acyl-sn-glycero-3-phospho-L-serine [2-acyl-sn-glycero-3-phosphoserine(1−)]: CHEBI:65214; formula C7H12NO9PR, charge -1; SMILES *C(=O)O[C@H](CO)COP(=O)([O-])OC[C@H]([NH3+])C(=O)[O-]
- a fatty acid [fatty acid anion]: CHEBI:28868; formula CO2R, charge -1; SMILES *C(=O)[O-]
- H(+) [hydron]: CHEBI:15378; formula H, charge 1; SMILES [H+]
Reaction SMILES (left to right): *C(=O)OC[C@H](COP(=O)([O-])OC[C@H]([NH3+])C(=O)[O-])OC(*)=O.[H]O[H]>>*C(=O)O[C@H](CO)COP(=O)([O-])OC[C@H]([NH3+])C(=O)[O-].*C(=O)[O-].[H+]
Status: approved, chemically balanced.
Gene Ontology function: GO:0008970 glycerophospholipid phospholipase A1 activity
Cross-references: MetaCyc RXN-20542
Specific form of: a glycerophospholipid + H2O = a 2-acyl-sn-glycero-3-phospholipid + a fatty acid + H(+) (RHEA:67424)
General form of 2 reaction(s):
- 1-acyl-2-(9Z-octadecenoyl)-sn-glycero-3-phospho-L-serine + H2O = 2-(9Z-octadecenoyl)-sn-glycero-3-phospho-L-serine + a fatty acid + H(+) (RHEA:41207)
- 1-hexadecanoyl-2-(9Z-octadecenoyl)-sn-glycero-3-phospho-L-serine + H2O = 2-(9Z-octadecenoyl)-sn-glycero-3-phospho-L-serine + hexadecanoate + H(+) (RHEA:43968)

Enzymes curated in Swiss-Prot (12 proteins, 6 organisms):
- Caenorhabditis elegans: ipla-1, Intracellular phospholipase A1 (G5EEM9; physiological direction left-to-right; experimental; PMID:20668164)
- Homo sapiens (Human): PLA1A, Phospholipase A1 member A (Q53H76; physiological direction left-to-right; experimental; PMID:10196188); DDHD1, Phospholipase DDHD1 (Q8NEL9; physiological direction left-to-right; by similarity); ABHD16B, ABHD16B (Q9H3Z7; physiological direction left-to-right; experimental; PMID:36841071)
- Mus musculus (Mouse): Ddhd1, Phospholipase DDHD1 (Q80YA3; physiological direction left-to-right; experimental; PMID:30221923); Abhd16b, ABHD16B (Q80YU0; physiological direction left-to-right; by similarity); Pla1a, Phospholipase A1 member A (Q8VI78; physiological direction left-to-right; by similarity)
- Rattus norvegicus (Rat): Pla1a, Phospholipase A1 member A (P97535; physiological direction left-to-right; experimental; PMID:8999922); Abhd16b, ABHD16B (Q5XIL6; physiological direction left-to-right; by similarity)
- Bos taurus (Bovine): DDHD1, Phospholipase DDHD1 (O46606; physiological direction left-to-right; by similarity); PLA1A, Phospholipase A1 member A (Q5E9H0; physiological direction left-to-right; by similarity)
- Pongo abelii (Sumatran orangutan) (Pongo pygmaeus abelii): PLA1A, Phospholipase A1 member A (Q5RBQ5; physiological direction left-to-right; by similarity)

Literature: PMID:12069807, PMID:8999922, PMID:11395520, PMID:10196188
